Organism: Thermobifida fusca (strain YX)

Sub-pathway: 5-amino-1-(5-phospho-D-ribosyl)imidazole from N(2)-formyl-N(1)-(5-phospho-D-ribosyl)glycinamide
Step 1 of 2: Phosphoribosylformylglycinamidine synthase subunit PurL, gene purL (Tfu_0158), UniProt Q47TL8, EC 6.3.5.3
  N(2)-formyl-N(1)-(5-phospho-beta-D-ribosyl)glycinamide + L-glutamine + ATP + H2O = 2-formamido-N(1)-(5-O-phospho-beta-D-ribosyl)acetamidine + L-glutamate + ADP + phosphate + H(+) [RHEA:17129]
  Location: Cytoplasm
  Evidence for the pathway: by sequence model

Sub-pathway: 5-amino-1-(5-phospho-D-ribosyl)imidazole-4-carboxamide from 5-amino-1-(5-phospho-D-ribosyl)imidazole-4-carboxylate
Step 1 of 2: Phosphoribosylaminoimidazole-succinocarboxamide synthase, gene purC (Tfu_3015), UniProt Q47KH4, EC 6.3.2.6
  5-amino-1-(5-phospho-D-ribosyl)imidazole-4-carboxylate + L-aspartate + ATP = (2S)-2-[5-amino-1-(5-phospho-beta-D-ribosyl)imidazole-4-carboxamido]succinate + ADP + phosphate + 2 H(+) [RHEA:22628]
  Evidence for the pathway: by sequence model

Pathway: IMP biosynthesis via de novo pathway (purine metabolism) in Thermobifida fusca (strain YX).
